# hsa-miR-6769a-5p

Organism: Mus musculus
Source: miRTarBase
Content: experimentally tested microRNA to target interactions; genes are those of the organism named

Weak evidence from HITS-CLIP聽, PMID 24038734 (1):
- Gli2 (GLI-Kruppel family member GLI2)
